# integrin alpha 7
KEGG ortholog K06583
Symbol: ITGA7

Pathways
PI3K-Akt signaling pathway (map04151)
Focal adhesion (map04510)
ECM-receptor interaction (map04512)
Integrin signaling (map04518)
Regulation of actin cytoskeleton (map04810)
Cytoskeleton in muscle cells (map04820)
Human papillomavirus infection (map05165)
Hypertrophic cardiomyopathy (map05410)
Arrhythmogenic right ventricular cardiomyopathy (map05412)
Dilated cardiomyopathy (map05414)

Diseases
Congenital muscular dystrophies (CMD/MDC) (H00590)

Functional classification
KEGG Orthology (KO) > Brite Hierarchies > Protein families: signaling and cellular processes > Exosome
KEGG Orthology (KO) > Brite Hierarchies > Protein families: signaling and cellular processes > Cell adhesion molecules
Exosome > Exosomal proteins > Exosomal proteins of haemopoietic cells  (B-cell, T-cell, DC-cell, reticulocyte, and mast cell)
Cell adhesion molecules > Integrins > Integrin alpha subunits

Genes in model organisms
Homo sapiens (human): ITGA7
Mus musculus (house mouse): Itga7
Rattus norvegicus (rat): Itga7
Danio rerio (zebrafish): itga7

References
Leung E et al. A novel extracellular domain variant of the human integrin alpha 7 subunit generated by alternative intron splicing. Biochem Biophys Res Commun 243:317-25 (1998) PMID:9473524
